Organism: Clostridium botulinum (strain Hall / ATCC 3502 / NCTC 13319 / Type A)

Member: Beta-ketoacyl-[acyl-carrier-protein] synthase III, gene fabH (CBO3604), UniProt A5I7X8, EC 2.3.1.180
  malonyl-[ACP] + acetyl-CoA + H(+) = 3-oxobutanoyl-[ACP] + CO2 + CoA [RHEA:12080]
  Location: Cytoplasm
  Function: Catalyzes the condensation reaction of fatty acid synthesis by the addition to an acyl acceptor of two carbons from malonyl-ACP. Catalyzes the first condensation reaction which initiates fatty acid synthesis and may therefore play a role in governing the total rate of fatty acid production. Possesses both acetoacetyl-ACP synthase and acetyl transacylase activities. Its substrate specificity determines the biosynthesis of branched-chain and/or straight-chain of fatty acids.
  Evidence for the pathway: by sequence model

Pathway: fatty acid biosynthesis (lipid metabolism) in Clostridium botulinum (strain Hall / ATCC 3502 / NCTC 13319 / Type A).
